MNXR96121: L-allo-threonine dehydrogenase

Reaction: (2S)-2-amino-3-oxobutanoate + H(+) + NADPH = L-allo-threonine + NADP(+)
Mass and charge balanced.
Compounds:
- (2S)-2-amino-3-oxobutanoate (MNXM114087; chebi:78948), C4H7NO3, charge 0, SMILES CC(=O)[C@H]([NH3+])C(=O)[O-]
- H(+) (MNXM1; mnx:PROTON), H, charge 1, SMILES [H+]
- NADPH (MNXM738702; chebi:57783), C21H26N7O17P3, charge -4, SMILES NC(=O)C1=CN([C@@H]2O[C@H](COP(=O)([O-])OP(=O)([O-])OC[C@H]3O[C@@H](N4C=NC5=C4N=CN=C5N)[C@H](OP(=O)([O-])[O-])[C@@H]3O)[C@@H](O)[C@H]2O)C=CC1
- L-allo-threonine (MNXM2125; chebi:58585), C4H9NO3, charge 0, SMILES C[C@H](O)[C@H]([NH3+])C(=O)[O-]
- NADP(+) (MNXM5; chebi:58349), C21H25N7O17P3, charge -3, SMILES NC(=O)C1=CC=C[N+]([C@@H]2O[C@H](COP(=O)([O-])OP(=O)([O-])OC[C@H]3O[C@@H](N4C=NC5=C4N=CN=C5N)[C@H](OP(=O)([O-])[O-])[C@@H]3O)[C@@H](O)[C@H]2O)=C1
EC numbers: 1.1.1.381 (3-hydroxy acid dehydrogenase)

The same reaction in each source database:
- BiGG ATHRDHr (L-allo-threonine dehydrogenase): L-2-Amino-3-oxobutanoate + H+ + Nicotinamide adenine dinucleotide phosphate - reduced = L-Allo-threonine + Nicotinamide adenine dinucleotide phosphate
- KEGG R10851 (L-allo-threonine:NADP+ 3-oxidoreductase): L-Allothreonine + NADP+ <=> L-2-Amino-3-oxobutanoic acid + NADPH + H+
- MetaCyc RXN-16000: L-allo-threonine + NADP+ => L-2-amino-3-oxobutanoate + NADPH + H+
- Rhea 30055: L-allo-threonine + NADP(+) = (2S)-2-amino-3-oxobutanoate + NADPH + H(+)
- ModelSEED rxn08172 (L-allo-threonine dehydrogenase; ATHRDHr): NADP + L-Allothreonine = NADPH + H+ + L-2-Amino-acetoacetate
